A KEGG ortholog group

Pathways
- Exopolysaccharide biosynthesis (map00543)
- Biofilm formation - Vibrio cholerae (map05111)

Functional classification
- KEGG Orthology (KO) > Brite Hierarchies > Protein families: metabolism > Glycosyltransferases
- Glycosyltransferases > Polysaccharide > Bacterial polysaccharide (excluding LPS)

Name of this ortholog: polysaccharide biosynthesis protein VpsD
KEGG ortholog K20921
Symbol: vpsD, epsF

Cross-references
- COG: COG0438
- CAZy: GT4

References
- Yildiz FH and Schoolnik GK. Vibrio cholerae O1 El Tor: identification of a gene cluster required for the rugose colony type, exopolysaccharide production, chlorine resistance, and biofilm formation. Proc Natl Acad Sci U S A 96:4028-33 (1999) doi:10.1073/pnas.96.7.4028
- Fong JC et al. Role of Vibrio polysaccharide (vps) genes in VPS production, biofilm formation and Vibrio cholerae pathogenesis. Microbiology 156:2757-69 (2010) doi:10.1099/mic.0.040196-0
